Pathway figure: SGIV Induced and Exploited Cellular De Novo Fatty Acid Synthesis for Virus Entry and Replication
Paper: SGIV Induced and Exploited Cellular De Novo Fatty Acid Synthesis for Virus Entry and Replication. Qi Zheng, et al. Viruses. 2022 Feb;14(2):180. PMC8878837, F9
Automatic matches of the figure's words to Homo sapiens gene names (unchecked): LPL, LCP1, PNPLA2, FASN, BTG3, ACADM, CDH15, CPT1B, FBN1, ADAMTS10

Caption: Model for the roles of de novo fatty acid biosynthesis during SGIV infection. The de novo fatty acid biosynthetic pathway was utilized through SGIV infection. Inhibition of ACC1 (converts acetyl-CoA to malonyl-CoA), FASN (catalysis malonyl CoA with acetyl-CoA to generate palmitate) and fatty acid β-oxidation significantly decreased SGIV replication. Key FAs synthesis enzymes and processes are shown in blue. Inhibitors and siRNA are shown in dark green.
